NUP62 (nucleoporin 62kDa)
Signalling relations curated in SPIKE. Organism: Homo sapiens.

Member of: Nup62 Complex (complex)
Interacts with: NUP54 (IP) [PMID 16189514]; IK (IP) [PMID 16169070]; GORASP2 (IP) [PMID 16189514, 16713569]; WASHC3 (Y2H) [PMID 16189514]; DTNB (IP) [PMID 16189514]; IRF3 [PMID 17599067]; AHCTF1 (IP) [PMID 17235358]; PTMA (IP) [PMID 16189514]; THAP1 (IP) [PMID 16189514, 16713569]; NXF1 [PMID 10668806]; NUP58 (IP) [PMID 16189514]; PBX2 (IP) [PMID 14667819, 16189514]; XPO6 (IP) [PMID 16189514]